Protein lipoylation via endogenous pathway in Scheffersomyces stipitis (strain ATCC 58785 / CBS 6054 / NBRC 10063 / NRRL Y-11545) (Yeast) (Pichia stipitis)

Class: Protein modification

Sub-pathway: protein N(6)-(lipoyl)lysine from octanoyl-[acyl-carrier-protein]
Step 2 of 2: Lipoyl synthase, mitochondrial, gene PICST_86231, UniProt A3GGJ5, EC 2.8.1.8
  [[Fe-S] cluster scaffold protein carrying a second [4Fe-4S](2+) cluster] + N(6)-octanoyl-L-lysyl-[protein] + 2 oxidized [2Fe-2S]-[ferredoxin] + 2 S-adenosyl-L-methionine + 4 H(+) = [[Fe-S] cluster scaffold protein] + N(6)-[(R)-dihydrolipoyl]-L-lysyl-[protein] + 4 Fe(3+) + 2 hydrogen sulfide + 2 5'-deoxyadenosine + 2 L-methionine + 2 reduced [2Fe-2S]-[ferredoxin] [RHEA:16585]
  Cofactors: [4Fe-4S] cluster
  Location: Mitochondrion
  Evidence for the pathway: by sequence model
